Organism: Homo sapiens

Regulation collected from pathway and interaction resources:
- DZIP3 (E3 ubiquitin-protein ligase DZIP3) activates [this gene product] [SIGNOR; PMID 18206970]
- SLBP (Histone RNA hairpin-binding protein) activates [this gene product] [SIGNOR; PMID 19155325]
- FOXP3 (Forkhead box protein P3) regulates transcription of [this gene product] [HTRIdb; PMID 20554955]
- MYC (Myc proto-oncogene protein) induces transcription of [this gene product] [HTRI, HTRIdb, DoRothEA confidence D; PMID 12747840]
- Monoubiquitination at Lys119 by DZIP3 [SIGNOR; PMID 18206970]

Intercellular roles and location: ecm, intracellular

Target: H2AC7
Identifier: P20671
Protein name: Histone H2A type 1-D